Relations of Homo sapiens SEPTIN11 in Comparative Toxicogenomics Database, through Pathway Commons
Pathway Commons computed the links between genes from records about chemicals. Many just mean that two genes share a chemical or a treatment in the cited papers.

SEPTIN11 has its expression controlled by FGF2 [PMID 37664457]; NOG [PMID 27188386].
SEPTIN11 has its state changed by CXCL8 [PMID 25435355, 28238931]; HSPA1A [PMID 25435355, 31730894]; OGA.
SEPTIN11 is affected by 17beta-estradiol [PMID 19484750, 20823114, 31614463]; 4-(ethoxymethylene)-2-phenyloxazol-5-one [PMID 17374397]; Arsenic [PMID 25304211]; Arsenic Trioxide [PMID 17258074]; Bisphenol B [PMID 34186270]; CGP 52608 [PMID 28238834]; Copper [PMID 20971185]; N(alpha)-methyl-L-tryptophan [PMID 31054353]; aflatoxin B1 [PMID 27153756]; all-trans-retinoic acid [PMID 15498508, 33167477]; aristolochic acid A [PMID 33212167]; benzo[a]pyrene [PMID 25435355, 27901495]; bisphenol A [PMID 27685785, 30816183, 32145629, 37567409]; bucladesine [PMID 20823114]; cobalt dichloride [PMID 19320972, 19376846]; cyclosporin A [PMID 25562108]; dorsomorphin [PMID 27188386]; doxorubicin [PMID 29803840]; enzyme inhibitor [PMID 23301498]; eugenol [PMID 17374397]; isotretinoin [PMID 20436886]; ivermectin [PMID 32959892]; mancozeb [PMID 33396126]; medroxyprogesterone acetate [PMID 20823114]; methyl methanesulfonate [PMID 23649840].
SEPTIN11 is affected by methylmercury chloride [PMID 26272509, 27188386]; microcystin RR [PMID 19111056]; nickel sulfate [PMID 17374397]; phenylmercury acetate [PMID 26272509, 27188386]; ribonucleotide; sunitinib [PMID 31533062]; tamibarotene [PMID 15498508]; tetrahydropalmatine [PMID 20109541]; torcetrapib [PMID 23228038]; zinc sulfate [PMID 12756304].
SEPTIN11 is in a complex with RORA.